RAD7 (SGD:S000003813)
GO-CAM causal activity model. Organism: Saccharomyces cerevisiae S288C.

Annotated activities:
- RAD7 acts in nucleotide-excision repair, DNA damage recognition [PMID 15177043]
- RAD7 acts in ubiquitin-dependent protein catabolic process [PMID 16675952]
- RAD7 acts in intracellular protein localization (transports or maintains localisation of ELC1) [PMID 15226437]
Other statements:
- RAD7 (contributes to ATP-dependent activity, acting on DNA) [PMID 9497356]
- RAD7 (contributes to damaged DNA binding) [PMID 9497356]
- RAD7 (contributes to ubiquitin-protein transferase activity (part of cellular response to UV; input RAD4)) [PMID 16675952]
- RAD7 (part of Cul3-RING ubiquitin ligase complex) [PMID 16675952]
- RAD7 (part of nucleotide-excision repair factor 4 complex) [PMID 9497356]